MNXR185195: reaction in the MetaNetX namespace

Reaction: a ubiquinone (MNXM731778) + 2 H2O (WATER) = a ubiquinol (MNXM732273) + H2O2 (MNXM732620)
Not balanced or not checked.
Compounds:
- a ubiquinone (MNXM731778; metacycM:Ubiquinones), C14H17O4*, charge 0, SMILES [*]C/C(C)=C/CC1=C(C)C(=O)C(OC)=C(OC)C1=O
- H2O (WATER; mnx:WATER), H2O, charge 0, SMILES [H]O[H]
- a ubiquinol (MNXM732273; metacycM:Ubiquinols), C14H19O4*, charge 0, SMILES [*]C/C(C)=C/CC1=C(C)C(O)=C(OC)C(OC)=C1O
- H2O2 (MNXM732620; chebi:16240), H2O2, charge 0, SMILES [H]OO[H]

The same reaction in each source database:
- ModelSEED rxn43503: H2O2 + Ubiquinols = 2 H2O + Ubiquinones
